psrF regulon
Bacillus subtilis 168, CoryneRegNet 7

Regulator gene: BSU_37620, prespore-specific transcription regulatory gene

Targets (4):
- katX (BSU_38630), major catalase in spores: experimental (DBTBS), PMID 10629188
Operon starting at BSU_08630
  - sspE (BSU_08660), small acid-soluble spore protein (gamma-type SASP): experimental (DBTBS), PMID 10629188
- gpr (BSU_25540), spore germination protease: experimental (DBTBS), PMID 10629188
- spoIIR (BSU_36970), regulator signal of pro-sigma(E) spoIIGA endopeptidase (stage II sporulation): experimental (DBTBS), PMID 10629188
